Pathway figure: Module for ABA signaling pathway in osmotic stress responses
Paper: Transcriptome analysis reveals regulatory framework for salt and osmotic tolerance in a succulent xerophyte. Hongju Yin, et al. BMC Plant Biol. 2019;19:88. PMC6394007, F5
Text mining of the figure suggests these Homo sapiens genes: ABI3, ABCC3

Caption: Module for ABA signaling pathway in osmotic stress responses of Z. xanthoxylum roots. a Functional network based on known Arabidopsis ABA-dependent signaling components, cross-referenced against the complete DEG functional network. Node colors represent different classes of signaling components: orange, ABA biosynthesis; red, receptors; yellow-green, PP2Cs, green, kinases; dark magenta, transporters; magenta, transcription factors; and blue, UPS enzymes. Border colors of nodes represent expression as log2 fold-change. Magenta, increased expression; the deeper the color, the higher the expression. Green, decreased expression; the deeper the color, the lower the expression. Edge (line) colors, interactions of proteins in the core ABA signaling pathway (red), kinases (green), UPS enzymes (blue), transcription factors (magenta), and proteins except in the same class (cyan). Thickness of edges, normalized link closeness; the thicker the edge, the closer the link. b ABA signaling and biosynthetic pathway components. Shading, colors represent different classes of signaling components: orange, ABA biosynthesis; red, receptors; yellow-green, PP2Cs, green, kinases; dark magenta, transporters; magenta, transcription factors; and blue, UPS enzymes
